Candidate Homo sapiens genes, from OCR of the figure and alias matching: CACNB1, TRPV1, DUSP1, DUSP8, DUSP10, MYC, RGS6, FOS, CASC11, HSPA1B, DNAJB1, HSPB1, HSPH1, HSP90AA1, CAMK1G, E2F1, GABPA, HRK

Caption: A. U87 (wild-type) cells: Capsaicin treatment activates TRPV1 and CACNB1 expression, leading to MAPK pathway activation and phosphorylation of key transcription factors, including MSTRG.66879, MYC, and HSF1. Induction of DUSP family proteins provides negative feedback to the MAPK cascade, thereby maintaining cellular homeostasis. HSF1 activation promotes the expression of heat shock proteins (HSPs), supporting protein folding and protection against capsaicin-induced stress. Genes such as MSTRG.66879, MYC, and DUSP1 show specific expression in U87 cells. B. In TRPV1 knockout (TRPV1-KO) U87 cells, capsaicin exposure appears to induce compensatory activation of alternative calcium channels, such as CACNA1D and RGS6, leading to increased intracellular Ca2+ influx. The elevated cytosolic Ca2+ interacts with calmodulin, activating Ca2+/calmodulin-dependent kinase 1G (CaMK1G) signaling. Excess cytosolic calcium is also taken up by mitochondria, resulting in elevated mitochondrial Ca2+ levels and subsequent generation of reactive oxygen species (ROS). To counteract this oxidative and metabolic stress, transcription factors such as GABPα, and EIF1 are upregulated, promoting transcription of genes encoding components of mitochondrial electron transport chain complexes I-IV. However, this compensatory mitochondrial activation contributes to cellular dysregulation, triggering intrinsic apoptotic signaling characterized by strong induction of the pro-apoptotic gene HRK (Harakiri, 5.16-fold increase) and consequent inhibition of cell proliferation
Paper: Loss of TRPV1 may shift capsaicin response from MAPK-CASC11-MYC protection to mitochondrial apoptosis in glioblastoma U87 cells☆. Subramanyam Reddy Chinreddy, et al. Int J Biol Macromol. 2026 May;360(NA). PMC13217380, F7
Pathway figure: Thematic representation (Hypothetical) of capsaicin-induced molecular mechanisms in U87 and TRPV1 knockout (TRPV1KO) glioblastoma cells
